Abi-1 localizes to the leading edge of the lamellipodium and undergoes nucleocytoplasmic shuttling
Abl Interactor 1 (Abi-1) Wave-Binding and SNARE Domains Regulate Its Nucleocytoplasmic Shuttling, Lamellipodium Localization, and Wave-1 Levels. Asier Echarri, et al. Mol Cell Biol. 2004 Jun;24(11):4979-4993. PMC416433, F9

Abi-1 localizes to the leading edge of the lamellipodium and undergoes nucleocytoplasmic shuttling. Distinct pools of Abi-1 bind to Wave-1 or Syntaxin-1 in the cytosol, and localization of Abi-1 to the leading edge of the lamellipodium requires the SNARE and WAB domains in the conserved Abi-1 amino terminus. Disruption of the Abi-1-Wave-1 interaction leads to a reduction of Wave-1 protein levels. Moreover, the binding of Wave-1 to Abi-1 contributes to proper localization of Wave-1 to the leading edge of lamellipodia. Abi-1 undergoes nucleocytoplasmic shuttling and accumulates in the nucleus in response to LMB treatment. Localization of Abi-1 to the nucleus in the absence of LMB requires the simultaneous disruption of the SNARE, WAB, and SH3 domains of Abi-1. These findings suggest that multiple protein-protein interactions are involved in retaining Abi-1 in the cytoplasm. The protein (X) that binds to the Abi-1 SH3 domain and contributes to Abi-1 cytoplasmic retention has not yet been identified. While Wave-1 and Syntaxin-1 bind to the WAB and SNARE domains of Abi-1, respectively, other unknown proteins may also bind to these domains and regulate the nucleocytoplasmic distribution of Abi-1. An unknown factor (Y) is required for the translocation of Abi-1 into the nucleus, and another factor (Z) is required for the nuclear export of Abi-1 through the Crm-1-dependent pathway. YNLS, NLS-containing protein; ZNES, NES-containing protein.

Text mining of the figure suggests these Homo sapiens genes: ABI1, XPO1, WASF1
